Scheme for the overall GPI-APs biosynthetic pathway, structural remodeling and transport
The Glycosylphosphatidylinositol biosynthesis pathway in human diseases. Tenghui Wu, et al. Orphanet J Rare Dis. 2020;15:129. PMC7254680, F1

A scheme for the overall GPI-APs biosynthetic pathway, structural remodeling and transport. The whole biosynthetic steps can be divided into three parts: biosynthesis of GPI anchor, attachment of protein and GPI anchor, remodeling of GPI-APs. a) GPI anchor is synthesized in the ER from free PI through 11 steps [transfer of GlcNAc to PI, de-N-acetylation, acylation of the inositol ring, transfer of three mannoses, transfer of three ethanolamine phosphates, currently unknown: GlcN-PI flips from the cytoplasmic side to the luminal side, lipid structure changes from diacyl PI to a mixture of 1-alkyl, 2-acyl PI and diacyl PI in GlcN-(acyl) PI] which involves more than 17 genes, most of them are named PIG genes. The first two steps take place on the cytoplasmic side of the ER, whereas subsequent steps occur on the luminal side. b) The precursor proteins are synthesized independent of the GPI and processed by the GPI-transamidase complex encoded by five genes. c) Post-translational modification after attachment of protein and GPI anchor involving PGAP (post-GPI-attachment to proteins) genes, includes structural remodeling of the glycan and lipid portions of the GPI anchor, removing an acyl chain from the inositol and an EtN-P from Man-2. GPI-APs are then transported to the cell surface through the Golgi, where additional structural remodeling occurs, namely fatty acid

Text mining of the figure suggests these Homo sapiens genes: ACY1, PGAP3, PGAP2, PGAP1, PGAP6, PIGK, GPAA1, PIGC, PIGH, PIGO, DPM2, PIGL, PIGF, PIGW, PIGM, PIGG
